Candidate Homo sapiens genes, from OCR of the figure and alias matching: CDK6, CDK4, CDK2

Caption: Upon entry into G1, cyclin D/cdk4 and cyclin D/cdk6 complexes phosphorylate the retinoblastoma protein (Rb), allowing release of transcription factor E2F family members. A major role for E2F in cell cycle progression is to upregulate cyclin E/cdk2. In a parallel pathway, upon stimulation of cells in the resting (G0) state with growth factors, LSF is immediately and quantitatively phosphorylated by Erk, a central kinase in the mitogen activated protein kinase (MAP kinase) pathway. LSF is subsequently phosphorylated by cdk2, as well. One major target gene of active LSF is the thymidylate synthase (TS) gene. TS is essential for DNA replication in S phase. Expression of dnLSF prevents binding of LSF to target sites, and the lack of TS causes cells to undergo apoptosis. E2F, and presumably LSF, target additional genes for regulation during cell cycle progression into S phase. If growth factors are removed from the cellular environment, cells exit the cell cycle in G1, returning to the G0 state.
Paper: Lineage-specific and ubiquitous biological roles of the mammalian transcription factor LSF. Jelena Veljkovic, et al. Gene. ;343(1):23-40. PMC3402097, Figure 4
Pathway figure: Lineage-specific and ubiquitous biological roles of the mammalian transcription factor LSF
